Organism: Homo sapiens
Source: OmniPath curated transcription factor targets

Targets, with the resources that list them (2):
- HOXB8 (homeobox B8): CollecTRI, DoRothEA, TRRUST; PMID 18534812
- LAMB2 (laminin subunit beta 2): CollecTRI, GOA, SIGNOR; PMID 10835276

Transcription factor: HOXC10 (homeobox C10)
